Curated chemical-gene interactions, Comparative Toxicogenomics Database (part 3 of 5)
Organism: Homo sapiens

- the compound inhibits the reaction [Vehicle Emissions results in decreased expression of H2AC7 mRNA] (PMID 28655636)
- the compound inhibits the reaction [1,12-benzoperylene results in increased expression of H2AX protein] (PMID 35182551)
- the compound inhibits the reaction [[Air Pollutants results in increased abundance of Benzo(a)pyrene] which results in increased expression of H2AX protein] (PMID 36982514)
- the compound inhibits the reaction [hydroquinone results in increased expression of H2AX protein] (PMID 35123993)
- the compound inhibits the reaction [Particulate Matter results in decreased expression of HACL1 mRNA] (PMID 28655636)
- the compound inhibits the reaction [Vehicle Emissions results in decreased expression of HACL1 mRNA] (PMID 28655636)
- the compound inhibits the reaction [Omeprazole results in increased expression of HAMP mRNA] (PMID 31669099)
- the compound inhibits the reaction [Tetrachlorodibenzodioxin results in increased expression of HAS3 mRNA] (PMID 23625689)
- the compound inhibits the reaction [Particulate Matter results in increased expression of HAUS4 mRNA] (PMID 28655636)
- the compound inhibits the reaction [Vehicle Emissions results in increased expression of HAUS4 mRNA] (PMID 28655636)
- the compound inhibits the reaction [Particulate Matter results in decreased expression of HCP5 mRNA] (PMID 28655636)
- the compound inhibits the reaction [Vehicle Emissions results in decreased expression of HCP5 mRNA] (PMID 28655636)
- the compound inhibits the reaction [Particulate Matter results in decreased expression of HCST mRNA] (PMID 28655636)
- the compound inhibits the reaction [Vehicle Emissions results in decreased expression of HCST mRNA] (PMID 28655636)
- the compound inhibits the reaction [Particulate Matter results in increased expression of HDHD3 mRNA] (PMID 28655636)
- the compound inhibits the reaction [Vehicle Emissions results in increased expression of HDHD3 mRNA] (PMID 28655636)
- [Tetrachlorodibenzodioxin co-treated with the compound] results in increased expression of HECW2 mRNA (PMID 29704546)
- the compound inhibits the reaction [Particulate Matter affects the expression of HEXIM2 mRNA] (PMID 28655636)
- the compound inhibits the reaction [Vehicle Emissions affects the expression of HEXIM2 mRNA] (PMID 28655636)
- the compound inhibits the reaction [Particulate Matter results in decreased expression of HILPDA mRNA] (PMID 28655636)
- the compound inhibits the reaction [Vehicle Emissions results in decreased expression of HILPDA mRNA] (PMID 28655636)
- the compound inhibits the reaction [Tetrachlorodibenzodioxin results in increased expression of HIPK2 mRNA] (PMID 29704546)
- the compound inhibits the reaction [Tetrachlorodibenzodioxin results in decreased expression of HK1 mRNA] (PMID 23152189)
- the compound inhibits the reaction [hydroquinone results in increased expression of HMOX1 protein] (PMID 36646296)
- the compound inhibits the reaction [Particulate Matter affects the expression of HSD11B1L mRNA] (PMID 28655636)
- the compound inhibits the reaction [Vehicle Emissions affects the expression of HSD11B1L mRNA] (PMID 28655636)
- the compound inhibits the reaction [Particulate Matter results in increased expression of HSD17B4 mRNA] (PMID 28655636)
- the compound inhibits the reaction [Vehicle Emissions results in increased expression of HSD17B4 mRNA] (PMID 28655636)
- [Tetrachlorodibenzodioxin co-treated with the compound] results in decreased expression of HSPA1A mRNA (PMID 29704546)
- [Tetrachlorodibenzodioxin co-treated with the compound] results in decreased expression of HSPA2 mRNA (PMID 29704546)
- the compound inhibits the reaction [hydroquinone results in increased expression of HSPA5 protein] (PMID 36646296)
- [Tetrachlorodibenzodioxin co-treated with the compound] results in decreased expression of HSPB8 mRNA (PMID 29704546)
- [the compound co-treated with Benzo(a)pyrene] results in increased expression of ICAM1 protein (PMID 31748929)
- the compound inhibits the reaction [Tetrachlorodibenzodioxin results in decreased expression of ID1 mRNA] (PMID 29704546)
- the compound inhibits the reaction [Tetrachlorodibenzodioxin results in decreased expression of ID3 mRNA] (PMID 29704546)
- the compound inhibits the reaction [[IFNG protein co-treated with [Medroxyprogesterone Acetate co-treated with Cyclic AMP]] results in increased expression of IDO1 mRNA] (PMID 32781018)
- the compound inhibits the reaction [[IFNG protein co-treated with [Medroxyprogesterone Acetate co-treated with Cyclic AMP]] results in increased expression of IDO1 protein] (PMID 32781018)
- the compound inhibits the reaction [Particulate Matter results in decreased expression of IFI27 mRNA] (PMID 28655636)
- the compound inhibits the reaction [Vehicle Emissions results in decreased expression of IFI27 mRNA] (PMID 28655636)
- the compound inhibits the reaction [Particulate Matter results in decreased expression of IFI44L mRNA] (PMID 28655636)
- the compound inhibits the reaction [Vehicle Emissions results in decreased expression of IFI44L mRNA] (PMID 28655636)
- the compound inhibits the reaction [[IFNG protein co-treated with [Medroxyprogesterone Acetate co-treated with Cyclic AMP]] results in increased abundance of Kynurenine] (PMID 32781018)
- the compound inhibits the reaction [[IFNG protein co-treated with [Medroxyprogesterone Acetate co-treated with Cyclic AMP]] results in increased expression of TDO2 mRNA] (PMID 32781018)
- the compound inhibits the reaction [IFNG protein promotes the reaction [[Medroxyprogesterone Acetate co-treated with Cyclic AMP] results in increased expression of IGFBP1 mRNA]] (PMID 32781018)
- the compound inhibits the reaction [IFNG protein promotes the reaction [[Medroxyprogesterone Acetate co-treated with Cyclic AMP] results in increased expression of PRL mRNA]] (PMID 32781018)
- [Tetrachlorodibenzodioxin co-treated with the compound] results in increased expression of IFRD1 mRNA (PMID 29704546)
- the compound inhibits the reaction [Particulate Matter results in increased expression of IFT122 mRNA] (PMID 28655636)
- the compound inhibits the reaction [Vehicle Emissions results in increased expression of IFT122 mRNA] (PMID 28655636)
- the compound inhibits the reaction [Particulate Matter results in increased expression of IFT27 mRNA] (PMID 28655636)
- the compound inhibits the reaction [Vehicle Emissions results in increased expression of IFT27 mRNA] (PMID 28655636)
- the compound inhibits the reaction [Particulate Matter results in increased expression of IFTAP mRNA] (PMID 28655636)
- the compound inhibits the reaction [Vehicle Emissions results in increased expression of IFTAP mRNA] (PMID 28655636)
- the compound inhibits the reaction [Kynurenine promotes the reaction [[Medroxyprogesterone Acetate co-treated with Cyclic AMP] results in increased expression of IGFBP1 mRNA]] (PMID 32781018)
- the compound inhibits the reaction [[Medroxyprogesterone Acetate co-treated with Cyclic AMP] results in increased expression of IGFBP1 mRNA] (PMID 32781018)
- the compound inhibits the reaction [Tryptophan promotes the reaction [[Medroxyprogesterone Acetate co-treated with Cyclic AMP] results in increased expression of IGFBP1 mRNA]] (PMID 32781018)
- the compound inhibits the reaction [Particulate Matter results in decreased expression of IGFL3 mRNA] (PMID 28655636)
- the compound inhibits the reaction [Vehicle Emissions results in decreased expression of IGFL3 mRNA] (PMID 28655636)
- [Tetrachlorodibenzodioxin co-treated with the compound] results in increased expression of IL11 mRNA (PMID 29704546)
- [the compound co-treated with 1,12-benzoperylene] results in increased expression of IL12A mRNA (PMID 35182551)
- the compound inhibits the reaction [hydroquinone results in increased secretion of IL18 protein] (PMID 36646296)
- the compound affects the reaction [alternariol affects the reaction [IL1B protein affects the expression of ITGB1 mRNA]] (PMID 35405071)
- the compound affects the reaction [[alternariol co-treated with altertoxin II] affects the reaction [IL1B protein affects the expression of ITGB1 mRNA]] (PMID 35405071)
- the compound inhibits the reaction [3,4,5,3',4'-pentachlorobiphenyl results in increased expression of IL1B mRNA] (PMID 30768972)
- the compound inhibits the reaction [hydroquinone results in increased expression of and results in increased secretion of IL1B protein] (PMID 36646296)
- the compound inhibits the reaction [[Quartz co-treated with Vehicle Emissions] results in increased secretion of IL1B protein] (PMID 35189914)
- the compound inhibits the reaction [[Tetrachlorodibenzodioxin co-treated with IL1B protein] results in increased expression of PDGFA mRNA] (PMID 23625689)
- the compound inhibits the reaction [Tetrachlorodibenzodioxin results in increased expression of IL1B mRNA] (PMID 23625689)
- the compound inhibits the reaction [Vehicle Emissions promotes the reaction [Minerals results in increased secretion of IL1B protein]] (PMID 35189914)
- the compound inhibits the reaction [[[Air Pollutants results in increased abundance of Particulate Matter] which results in increased abundance of Polycyclic Aromatic Hydrocarbons] which results in increased expression of IL33 mRNA] (PMID 35527008)
- the compound inhibits the reaction [[[Air Pollutants results in increased abundance of Particulate Matter] which results in increased abundance of Polycyclic Aromatic Hydrocarbons] which results in increased expression of IL33 protein] (PMID 35527008)
- the compound inhibits the reaction [Diethylhexyl Phthalate promotes the reaction [Antigens, Dermatophagoides results in increased expression of IL33 mRNA]] (PMID 37545493)
- the compound inhibits the reaction [Diethylhexyl Phthalate results in increased expression of IL33 mRNA] (PMID 37545493)
- the compound inhibits the reaction [mono-(2-ethylhexyl)phthalate promotes the reaction [Antigens, Dermatophagoides results in increased expression of IL33 mRNA]] (PMID 37545493)
- the compound inhibits the reaction [mono-(2-ethylhexyl)phthalate results in increased expression of IL33 mRNA] (PMID 37545493)
- the compound inhibits the reaction [Tetrachlorodibenzodioxin results in increased expression of IL33 mRNA] (PMID 37545493)
- the compound inhibits the reaction [Tetrachlorodibenzodioxin results in increased expression of IL33 mRNA alternative form] (PMID 31093659)
- the compound inhibits the reaction [Particulate Matter results in increased expression of IL4R mRNA] (PMID 29753051)
- [the compound co-treated with 1,12-benzoperylene] results in increased expression of IL6 mRNA (PMID 35182551)
- the compound inhibits the reaction [Particulate Matter results in increased expression of IL6 mRNA] (PMID 29753051)
- the compound inhibits the reaction [pentabromodiphenyl ether results in increased expression of IL6 protein] (PMID 24184330)
- the compound inhibits the reaction [Tetrachlorodibenzodioxin results in increased expression of IL6 mRNA] (PMID 23625689)
- the compound inhibits the reaction [Particulate Matter results in decreased expression of IRAK3 mRNA] (PMID 28655636)
- the compound inhibits the reaction [Vehicle Emissions results in decreased expression of IRAK3 mRNA] (PMID 28655636)
- [Tetrachlorodibenzodioxin co-treated with the compound] results in decreased expression of IRF1 mRNA (PMID 29704546)
- [Tetrachlorodibenzodioxin co-treated with the compound] results in decreased expression of IRX5 mRNA (PMID 29704546)
- [Tetrachlorodibenzodioxin co-treated with the compound] results in increased expression of ISL2 mRNA (PMID 29704546)
- the compound inhibits the reaction [Particulate Matter results in increased expression of ITGA2 mRNA] (PMID 28655636)
- the compound inhibits the reaction [Vehicle Emissions results in increased expression of ITGA2 mRNA] (PMID 28655636)
- [Tetrachlorodibenzodioxin co-treated with the compound] results in decreased expression of ITGA5 mRNA (PMID 29704546)
- the compound inhibits the reaction [Particulate Matter results in decreased expression of ITPA mRNA] (PMID 28655636)
- the compound inhibits the reaction [Vehicle Emissions results in decreased expression of ITPA mRNA] (PMID 28655636)
- [Tetrachlorodibenzodioxin co-treated with the compound] results in decreased expression of ITPR1 mRNA (PMID 29704546)
- the compound inhibits the reaction [Particulate Matter results in increased expression of ITPRID2 mRNA] (PMID 28655636)
- the compound inhibits the reaction [Vehicle Emissions results in increased expression of ITPRID2 mRNA] (PMID 28655636)
- the compound inhibits the reaction [Particulate Matter results in increased expression of JADE3 mRNA] (PMID 28655636)
- the compound inhibits the reaction [Vehicle Emissions results in increased expression of JADE3 mRNA] (PMID 28655636)
- the compound inhibits the reaction [Particulate Matter results in decreased expression of JDP2 mRNA] (PMID 28655636)
- the compound inhibits the reaction [Vehicle Emissions results in decreased expression of JDP2 mRNA] (PMID 28655636)
- [Tetrachlorodibenzodioxin co-treated with the compound] results in increased expression of KANK1 mRNA (PMID 29704546)
- the compound inhibits the reaction [Particulate Matter results in increased expression of KAT7 mRNA] (PMID 28655636)
- the compound inhibits the reaction [Vehicle Emissions results in increased expression of KAT7 mRNA] (PMID 28655636)
- the compound inhibits the reaction [Particulate Matter results in decreased expression of KAZN mRNA] (PMID 28655636)
- the compound inhibits the reaction [Vehicle Emissions results in decreased expression of KAZN mRNA] (PMID 28655636)
- [Tetrachlorodibenzodioxin co-treated with the compound] results in decreased expression of KCNK3 mRNA (PMID 29704546)
- the compound inhibits the reaction [Particulate Matter results in decreased expression of KDM6A mRNA] (PMID 28655636)
- the compound inhibits the reaction [Vehicle Emissions results in decreased expression of KDM6A mRNA] (PMID 28655636)
- the compound inhibits the reaction [Particulate Matter results in decreased expression of KLC4 mRNA] (PMID 28655636)
- the compound inhibits the reaction [Vehicle Emissions results in decreased expression of KLC4 mRNA] (PMID 28655636)
- [Tetrachlorodibenzodioxin co-treated with the compound] results in decreased expression of KLF11 mRNA (PMID 29704546)
- [Tetrachlorodibenzodioxin co-treated with the compound] results in decreased expression of KLHL15 mRNA (PMID 29704546)
- the compound inhibits the reaction [Particulate Matter results in decreased expression of KRT8 mRNA] (PMID 28655636)
- the compound inhibits the reaction [Vehicle Emissions results in decreased expression of KRT8 mRNA] (PMID 28655636)
- the compound inhibits the reaction [Particulate Matter results in increased expression of LASP1 mRNA] (PMID 28655636)
- the compound inhibits the reaction [Vehicle Emissions results in increased expression of LASP1 mRNA] (PMID 28655636)
- the compound inhibits the reaction [Tetrachlorodibenzodioxin results in increased expression of LCK protein] (PMID 29860352)
- the compound inhibits the reaction [Tetrachlorodibenzodioxin results in decreased expression of LDHA mRNA] (PMID 23152189)
- [Tetrachlorodibenzodioxin co-treated with the compound] results in decreased expression of LGALS8 mRNA (PMID 29704546)
- the compound inhibits the reaction [Particulate Matter results in increased expression of LINC00680 mRNA] (PMID 28655636)
- the compound inhibits the reaction [Vehicle Emissions results in increased expression of LINC00680 mRNA] (PMID 28655636)
- [Tetrachlorodibenzodioxin co-treated with the compound] results in decreased expression of LINC00691 mRNA (PMID 29704546)
- [Tetrachlorodibenzodioxin co-treated with the compound] results in decreased expression of LINC01512 mRNA (PMID 29704546)
- the compound inhibits the reaction [Particulate Matter results in increased expression of LINC01816 mRNA] (PMID 28655636)
- the compound inhibits the reaction [Vehicle Emissions results in increased expression of LINC01816 mRNA] (PMID 28655636)
- [Tetrachlorodibenzodioxin co-treated with the compound] results in decreased expression of LINC-PINT mRNA (PMID 29704546)
- [Tetrachlorodibenzodioxin co-treated with the compound] results in increased expression of LNX2 mRNA (PMID 29704546)
- [Tetrachlorodibenzodioxin co-treated with the compound] results in increased expression of LRP4 mRNA (PMID 29704546)
- [Tetrachlorodibenzodioxin co-treated with the compound] results in decreased expression of LSR mRNA (PMID 29704546)
- the compound inhibits the reaction [Particulate Matter results in increased expression of LY6K mRNA] (PMID 28655636)
- the compound inhibits the reaction [Vehicle Emissions results in increased expression of LY6K mRNA] (PMID 28655636)
- [Tetrachlorodibenzodioxin co-treated with the compound] results in decreased expression of LYPLA2P1 mRNA (PMID 29704546)
- the compound inhibits the reaction [Particulate Matter results in increased expression of LYPLAL1 mRNA] (PMID 28655636)
- the compound inhibits the reaction [Vehicle Emissions results in increased expression of LYPLAL1 mRNA] (PMID 28655636)
- the compound inhibits the reaction [Particulate Matter results in increased expression of LYSMD2 mRNA] (PMID 28655636)
- the compound inhibits the reaction [Vehicle Emissions results in increased expression of LYSMD2 mRNA] (PMID 28655636)
- the compound inhibits the reaction [Particulate Matter results in increased expression of MAN2C1 mRNA] (PMID 28655636)
- the compound inhibits the reaction [Vehicle Emissions results in increased expression of MAN2C1 mRNA] (PMID 28655636)
- the compound inhibits the reaction [alpinetin promotes the reaction [TNF protein results in increased expression of and results in increased lipidation of MAP1LC3B protein]] (PMID 31676321)
- the compound inhibits the reaction [Indican results in increased phosphorylation of MAPK1 protein] (PMID 38670245)
- the compound inhibits the reaction [Particulate Matter results in decreased expression of MAX mRNA] (PMID 28655636)
- the compound inhibits the reaction [Vehicle Emissions results in decreased expression of MAX mRNA] (PMID 28655636)
- the compound inhibits the reaction [Particulate Matter results in decreased expression of MDK mRNA] (PMID 28655636)
- the compound inhibits the reaction [Vehicle Emissions results in decreased expression of MDK mRNA] (PMID 28655636)
- the compound affects the reaction [Tetrachlorodibenzodioxin results in increased expression of MED1 mRNA] (PMID 29704546)
- [Tetrachlorodibenzodioxin co-treated with the compound] results in increased expression of MED13L mRNA (PMID 29704546)
- [Tetrachlorodibenzodioxin co-treated with the compound] results in increased expression of MED8 mRNA (PMID 29704546)
- [Tetrachlorodibenzodioxin co-treated with the compound] results in decreased expression of MEGF6 mRNA (PMID 29704546)
- [Tetrachlorodibenzodioxin co-treated with the compound] results in increased expression of MEIS3 mRNA (PMID 29704546)
- the compound inhibits the reaction [Particulate Matter results in decreased expression of METTL23 mRNA] (PMID 28655636)
- the compound inhibits the reaction [Vehicle Emissions results in decreased expression of METTL23 mRNA] (PMID 28655636)
- [Tetrachlorodibenzodioxin co-treated with the compound] results in increased expression of METTL9 mRNA (PMID 29704546)
- [6-formylindolo(3,2-b)carbazole co-treated with the compound] affects the expression of MIR206 mRNA (PMID 30779469)
- [6-formylindolo(3,2-b)carbazole co-treated with the compound] affects the expression of MIR27B mRNA (PMID 30779469)
- [Tetrachlorodibenzodioxin co-treated with the compound] results in decreased expression of MIR488 mRNA (PMID 29704546)
- the compound inhibits the reaction [Particulate Matter results in increased expression of MIS12 mRNA] (PMID 28655636)
- the compound inhibits the reaction [Vehicle Emissions results in increased expression of MIS12 mRNA] (PMID 28655636)
- the compound inhibits the reaction [1,12-benzoperylene results in decreased expression of MKI67 protein] (PMID 35182551)
- [Tetrachlorodibenzodioxin co-treated with the compound] results in decreased expression of MLXIPL mRNA (PMID 29704546)
- the compound inhibits the reaction [Particulate Matter results in increased expression of MMP1 mRNA] (PMID 28655636)
- the compound inhibits the reaction [Tetrachlorodibenzodioxin results in increased expression of MMP1 mRNA] (PMID 23625689)
- the compound inhibits the reaction [Vehicle Emissions results in increased expression of MMP1 mRNA] (PMID 28655636)
- [Tetrachlorodibenzodioxin co-treated with the compound] results in increased expression of MNS1 mRNA (PMID 29704546)
- the compound inhibits the reaction [Particulate Matter results in increased expression of MPG mRNA] (PMID 28655636)
- the compound inhibits the reaction [Vehicle Emissions results in increased expression of MPG mRNA] (PMID 28655636)
- [Tetrachlorodibenzodioxin co-treated with the compound] results in increased expression of MSH5 mRNA (PMID 29704546)
- the compound inhibits the reaction [Particulate Matter results in decreased expression of MSRB3 mRNA] (PMID 28655636)
- the compound inhibits the reaction [Vehicle Emissions results in decreased expression of MSRB3 mRNA] (PMID 28655636)
- the compound inhibits the reaction [Particulate Matter results in increased expression of MT1A mRNA] (PMID 28655636)
- the compound inhibits the reaction [Vehicle Emissions results in increased expression of MT1A mRNA] (PMID 28655636)
- the compound inhibits the reaction [Particulate Matter results in decreased expression of MT1F mRNA] (PMID 28655636)
- the compound inhibits the reaction [Vehicle Emissions results in decreased expression of MT1F mRNA] (PMID 28655636)
- [Tetrachlorodibenzodioxin co-treated with the compound] results in increased expression of MTHFD2 mRNA (PMID 29704546)
- the compound inhibits the reaction [Particulate Matter results in decreased expression of MYEOV mRNA] (PMID 28655636)
- the compound inhibits the reaction [Vehicle Emissions results in decreased expression of MYEOV mRNA] (PMID 28655636)
- the compound inhibits the reaction [Particulate Matter results in decreased expression of MYLK mRNA] (PMID 28655636)
- the compound inhibits the reaction [Vehicle Emissions results in decreased expression of MYLK mRNA] (PMID 28655636)
- the compound inhibits the reaction [Particulate Matter results in decreased expression of NAA80 mRNA] (PMID 28655636)
- the compound inhibits the reaction [Vehicle Emissions results in decreased expression of NAA80 mRNA] (PMID 28655636)
- [Tetrachlorodibenzodioxin co-treated with the compound] results in increased expression of NADK2 mRNA (PMID 29704546)
- [Tetrachlorodibenzodioxin co-treated with the compound] results in decreased expression of NBEAL2 mRNA (PMID 29704546)
- the compound inhibits the reaction [Particulate Matter results in increased expression of NBL1 mRNA] (PMID 28655636)
- the compound inhibits the reaction [Vehicle Emissions results in increased expression of NBL1 mRNA] (PMID 28655636)
- the compound inhibits the reaction [Nicotine results in increased expression of NCF1 protein] (PMID 34171359)
- the compound inhibits the reaction [Particulate Matter results in decreased expression of NDUFA2 mRNA] (PMID 28655636)
- the compound inhibits the reaction [Vehicle Emissions results in decreased expression of NDUFA2 mRNA] (PMID 28655636)
- the compound inhibits the reaction [Tetrachlorodibenzodioxin results in decreased expression of NDUFS1 mRNA] (PMID 23152189)
- the compound inhibits the reaction [Tetrachlorodibenzodioxin results in decreased expression of NDUFS3 mRNA] (PMID 23152189)
- [Tetrachlorodibenzodioxin co-treated with the compound] results in increased expression of NEDD9 mRNA (PMID 29704546)
- [the compound co-treated with Dexamethasone] affects the localization of NFE2L2 protein (PMID 35405071)
- the compound inhibits the reaction [alternariol affects the localization of NFE2L2 protein] (PMID 35405071)
- the compound inhibits the reaction [[alternariol co-treated with altertoxin II] affects the localization of NFE2L2 protein] (PMID 35405071)
- the compound inhibits the reaction [altertoxin II affects the localization of NFE2L2 protein] (PMID 35405071)
- the compound inhibits the reaction [Benzo(a)pyrene affects the localization of NFE2L2 protein] (PMID 35405071)
- [the compound inhibits the reaction [Ethanol co-treated with Benzo(a)pyrene]] which results in increased expression of NFE2L2 mRNA (PMID 35412187)
- the compound inhibits the reaction [hydroquinone results in increased expression of and affects the localization of NFE2L2 protein] (PMID 36646296)
- the compound inhibits the reaction [hydroquinone results in increased expression of NFE2L2 protein] (PMID 35123993)
- the compound inhibits the reaction [Particulate Matter results in decreased expression of NFIL3 mRNA] (PMID 28655636)
- the compound inhibits the reaction [Vehicle Emissions results in decreased expression of NFIL3 mRNA] (PMID 28655636)
- the compound inhibits the reaction [indoleacetic acid affects the localization of NFKB1 protein] (PMID 30324315)
- the compound inhibits the reaction [Particulate Matter results in increased expression of NLRP2 mRNA] (PMID 28655636)
- the compound inhibits the reaction [Vehicle Emissions results in increased expression of NLRP2 mRNA] (PMID 28655636)
- the compound inhibits the reaction [hydroquinone results in increased expression of NLRP3 protein] (PMID 36646296)
- [Tetrachlorodibenzodioxin co-treated with the compound] results in increased expression of NNT mRNA (PMID 29704546)
- [Tetrachlorodibenzodioxin co-treated with the compound] results in decreased expression of NOTCH1 mRNA (PMID 29704546)
- the compound inhibits the reaction [Particulate Matter results in decreased expression of NOXO1 mRNA] (PMID 28655636)
- the compound inhibits the reaction [Vehicle Emissions results in decreased expression of NOXO1 mRNA] (PMID 28655636)
- the compound inhibits the reaction [Particulate Matter results in increased expression of NPEPL1 mRNA] (PMID 28655636)
- the compound inhibits the reaction [Vehicle Emissions results in increased expression of NPEPL1 mRNA] (PMID 28655636)
- [the compound inhibits the reaction [Ethanol co-treated with Benzo(a)pyrene]] which results in increased expression of NQO1 mRNA (PMID 35412187)
- [Tetrachlorodibenzodioxin co-treated with the compound] results in increased expression of NR1D2 mRNA (PMID 29704546)
- the compound inhibits the reaction [1,12-benzoperylene results in increased expression of NR2F1 mRNA] (PMID 35182551)
- [Tetrachlorodibenzodioxin co-treated with the compound] results in increased expression of NR4A2 mRNA (PMID 29704546)
- the compound affects the reaction [Tetrachlorodibenzodioxin results in increased expression of NR5A2 mRNA] (PMID 29704546)
- [Tetrachlorodibenzodioxin co-treated with the compound] results in decreased expression of NSMF mRNA (PMID 29704546)
- [Tetrachlorodibenzodioxin co-treated with the compound] results in increased expression of NUPR1 mRNA (PMID 29704546)
- [Tetrachlorodibenzodioxin co-treated with the compound] results in decreased expression of OSBP2 mRNA (PMID 29704546)
- [Tetrachlorodibenzodioxin co-treated with the compound] results in increased expression of OSBPL6 mRNA (PMID 29704546)

Compound: 2-methyl-2H-pyrazole-3-carboxylic acid (2-methyl-4-o-tolylazophenyl)amide (MeSH C511621)
